Organism: Verminephrobacter eiseniae (strain EF01-2)

Sub-pathway: glycine from L-serine
Step 1 of 1: Serine hydroxymethyltransferase, gene glyA (Veis_4246), UniProt A1WQP4, EC 2.1.2.1
  (6R)-5,10-methylene-5,6,7,8-tetrahydrofolate + glycine + H2O = (6S)-5,6,7,8-tetrahydrofolate + L-serine [RHEA:15481]
  Cofactors: pyridoxal 5'-phosphate
  Location: Cytoplasm
  Function: Catalyzes the reversible interconversion of serine and glycine with tetrahydrofolate (THF) serving as the one-carbon carrier. This reaction serves as the major source of one-carbon groups required for the biosynthesis of purines, thymidylate, methionine, and other important biomolecules. Also exhibits THF-independent aldolase activity toward beta-hydroxyamino acids, producing glycine and aldehydes, via a retro-aldol mechanism.
  Evidence for the pathway: by sequence model

Pathway: glycine biosynthesis (amino-acid biosynthesis) in Verminephrobacter eiseniae (strain EF01-2).
